Pathway figure: Multicompartmental modeling of apolipoprotein B-100 (apoB-100) synthesis and secretion from HepG2 cells
Paper: Inhibition of apoB secretion from HepG2 cells by insulin is amplified by naringenin, independent of the insulin receptor. Emma M. Allister, et al. J Lipid Res. 2008 Oct;49(10):2218-2229. PMC2533411, F1
Candidate Homo sapiens genes, from OCR of the figure and alias matching: TG, MTTP, PSMA1, PSMA2, PSMA3, PSMA4, PSMA5, PSMA6, PSMA7, PSMA8, PSMB1, PSMB10, PSMB2, PSMB3, PSMB4, PSMB5, PSMB6, PSMB7, PSMB8, PSMB9, PSMC1, PSMC2, PSMC3, PSMC4, PSMC5, PSMC6, PSMD1, PSMD10, PSMD11, PSMD12, PSMD13, PSMD14, PSMD2, PSMD3, PSMD4, PSMD5, PSMD6, PSMD7, PSMD8, PSMD9, PSME1, PSME2, PSME3, PSMF1, SEM1, USP5, MT1B, KRT73, ERVK-8, ERVK-10, ERVK-9, ERVK-21, ERVK-18, ERVK-25, ERVK-24, ERVK-19

Caption: Multicompartmental modeling of apolipoprotein B-100 (apoB-100) synthesis and secretion from HepG2 cells. A schematic representation of the assembly and secretion of apoB-100-containing lipoproteins from hepatocytes (A). Secretion of apoB-100-containing lipoproteins requires the assembly of apoB, triglyceride (TG), free cholesterol, cholesteryl ester (CE), and phospholipid (PL) within the endoplasmic reticulum (ER). Microsomal triglyceride transfer protein (MTP) is an absolute requirement for apoB secretion, facilitating the transfer of TG, CE, and PL to apoB as well as accretion of ER luminal TG for subsequent transfer to apoB. Assembly and secretion of apoB-100 involves a) apoB mRNA transcription and translation, b) translocation of apoB-100 across the ER membrane, and either c) association of apoB-100 with core and surface lipid via MTP and transport through the secretory pathway into plasma, or d) intracellular degradation via the cytoplasmic proteasome or luminal proteases. A diagram of the multicompartmental kinetic model used for analysis of apoB secretion and intracellular degradation (B). Compartments 1 to 5 and 7 are within the HepG2 cell. Compartment 6 represents apoB in the culture media. Compartments 1 and 2 represent an intracellular pool of tracer and a delay compartment to allow for apoB synthesis after introduction of the tracer, respectively. Compartment 3 represents newly synthesized apoB. A parameter termed “Init” calculated by the model represents the amount of radioactive apoB-100 entering the system (initially compartment 3) required to achieve the tracer curve for total apoB (cell plus media) measured experimentally. ApoB-100 from compartment 3 may be transferred to compartment 4 and subsequently secreted. From compartment 4, apoB passes through a delay, compartment 5, before secretion into the media, compartment 6. ApoB may be degraded directly from compartment 3 by a rapid degradation pathway. A second, more slowly turning over pool of apoB destined for degradation is represented by compartment 7. The shaded compartments represent the compartments containing apoB radioactivity that were determined experimentally.
